Col6a1 mouse PMID:22448243
Organism: Mus musculus
Type: Gene Ontology causal activity model
Gene products: Col6a1

Activities:
1. activity of Col6a1 [PMID 22448243]
   occurs in: knee [PMID 22448243]
   is causally upstream of or within bone development [PMID 22448243]

2. activity of Col6a1 [PMID 22448243]
   occurs in: knee [PMID 22448243]
   is causally upstream of or within cartilage development [PMID 22448243]

3. activity of Col6a1 [PMID 22448243]
   is causally upstream of or within ossification [PMID 22448243]

4. activity of Col6a1 [PMID 22448243]
   is causally upstream of or within limb joint morphogenesis [PMID 22448243]